Organism: Homo sapiens

Causal relations, from stimulus to outcome:
- WNT7A (Protein Wnt-7a) up-regulates the activity of PRKACA (indirect).
  Evidence (PMID 21902831; Homo sapiens, skeletal muscle): Wnt1 and wnt7a stimulation of precursor cells activates protein kinase a (pka), which, through the phosphorylation of creb, induces the expression of the myogenic transcription factors myf5, myod and pax3, resulting in the myogenic commitment of embryonic precursors.
- WNT7A up-regulates the activity of MYOD1 (indirect).
  Evidence (PMID 9753670; Mus musculus, muscle, skeletal muscle): Differential activation of Myf5 and MyoD by different Wnts in explants of mouse paraxial mesoderm and the later activation of myogenesis in the absence of Myf5
  Evidence (PMID 22944199; Mus musculus, muscle, skeletal muscle): In explant cultures of mouse paraxial mesoderm, wnt1 induced expression of the mrf myf5, whereas wnt7a or wnt6 preferentially activated the mrf myod. Here we report that cells expressing wnt1 will preferentially activate myf5 while cells expressing wnt7a will preferentially activate myod
- WNT7A up-regulates the activity of LRP5 by binding.
  Evidence (PMID 15578921; Homo sapiens): Wnt proteins bind to the frizzled receptors and lrp5/6 co-receptors, and through stabilizing the critical mediator betBeta-catenin, initiate a complex signaling cascade that plays an important role in regulating cell proliferation and differentiation.
- WNT7A up-regulates the activity of Frizzled (protein family) by binding.
  Evidence (PMID 15578921; Homo sapiens): Wnt proteins bind to the frizzled receptors and lrp5/6 co-receptors, and through stabilizing the critical mediator betBeta-catenin, initiate a complex signaling cascade that plays an important role in regulating cell proliferation and differentiation.
- WNT7A up-regulates the activity of LRP6 by binding.
  Evidence (PMID 15578921; Homo sapiens): Wnt proteins bind to the frizzled receptors and lrp5/6 co-receptors, and through stabilizing the critical mediator betBeta-catenin, initiate a complex signaling cascade that plays an important role in regulating cell proliferation and differentiation.
- WNT11 (Protein Wnt-11) up-regulates the activity of LRP6 by binding.
  Evidence (PMID 15578921; Homo sapiens): Wnt proteins bind to the frizzled receptors and lrp5/6 co-receptors, and through stabilizing the critical mediator betBeta-catenin, initiate a complex signaling cascade that plays an important role in regulating cell proliferation and differentiation.
- WNT11 up-regulates the activity of Frizzled (protein family) by binding.
  Evidence (PMID 16273260; Homo sapiens, lung cancer cell, melanoma cell): Human wnt5a, wnt5b and wnt11 are non-canonical wnt ligands transducing pcp signals through fzd3 or fzd6 receptors.
- WNT1 (Proto-oncogene Wnt-1) up-regulates the activity of MYF5 (indirect).
  Evidence (PMID 9753670; Mus musculus, muscle, skeletal muscle): Differential activation of Myf5 and MyoD by different Wnts in explants of mouse paraxial mesoderm and the later activation of myogenesis in the absence of Myf5
  Evidence (PMID 22944199; Mus musculus, muscle, skeletal muscle): In explant cultures of mouse paraxial mesoderm, Wnt1 induced expression of the MRF Myf5, whereas Wnt7a or Wnt6 preferentially activated the MRF MyoD
- WNT1 up-regulates the activity of PRKACA (indirect).
  Evidence (PMID 21902831; Homo sapiens, skeletal muscle): Wnt1 and wnt7a stimulation of precursor cells activates protein kinase a (pka), which, through the phosphorylation of creb, induces the expression of the myogenic transcription factors myf5, myod and pax3, resulting in the myogenic commitment of embryonic precursors.
- WNT1 up-regulates the activity of LRP5 by binding.
  Evidence (PMID 21078818; Homo sapiens, HEK-293 cell): Ligands such as wnt1, wnt3a, and wnt8 couple the seventransmembrane domain receptor frizzled (fzd) and the single-membrane-spanning low-density receptor-related protein 5/6 (lrp5/6) to activate wnt?Beta-catenin signaling.
  Evidence (PMID 15578921; Homo sapiens): Wnt proteins bind to the frizzled receptors and lrp5/6 co-receptors, and through stabilizing the critical mediator betBeta-catenin, initiate a complex signaling cascade that plays an important role in regulating cell proliferation and differentiation.
- WNT1 up-regulates the activity of Frizzled (protein family) by binding.
  Evidence (PMID 18697834): Wnt1, Wnt3a and Wnt5a all induced a statistically greater degree of proliferation than control cells
  Evidence (PMID 16936075; Mus musculus, muscle): Here, we report that the Wnt signal is transduced in muscle progenitor cells by at least two Frizzled (Fz) receptors (Fz1 and/or Fz6)
- WNT1 up-regulates CTNNB1 (indirect).
  Evidence (PMID 11149923; Rattus norvegicus): Wnt-1 signaling inhibited the cytochrome c release and the subsequent caspase-9 activation induced by chemotherapeutic drugs, including both vincristine and vinblastine. Furthermore, we found that wnt-1-mediated cell survival was dependent on the activation of beta-catenin/t cell factor (tcf) transcription
- WNT1 up-regulates the activity of LRP6 by binding.
  Evidence (PMID 21078818; Homo sapiens, HEK-293 cell): Ligands such as wnt1, wnt3a, and wnt8 couple the seventransmembrane domain receptor frizzled (fzd) and the single-membrane-spanning low-density receptor-related protein 5/6 (lrp5/6) to activate wnt?Beta-catenin signaling.
- WNT5A (Protein Wnt-5a) down-regulates the activity of GSK3B/Axin/APC (complex) (indirect).
  Evidence (PMID 21078818; Homo sapiens): We demonstrate here that prototype canonical wnt3a and noncanonical wnt5a ligands specifically trigger completely unrelated endogenous coreceptors-lrp5/6 and ror1/2, respectively-through a common mechanism that involves their wnt-dependent coupling to the frizzled (fzd) coreceptor and recruitment of shared components, including dishevelled (dvl), axin, and glycogen synthase kinase 3 (gsk3)
- WNT5A up-regulates the activity of Frizzled (protein family) by binding.
  Evidence (PMID 18697834): Wnt1, Wnt3a and Wnt5a all induced a statistically greater degree of proliferation than control cells
  Evidence (PMID 16273260; Homo sapiens): Human wnt5a, wnt5b and wnt11 are non-canonical wnt ligands transducing pcp signals through fzd3 or fzd6 receptors.
- WNT5A down-regulates GSK3B/Axin/APC (complex) (indirect).
  Evidence (PMID 21078818; Homo sapiens): We demonstrate here that prototype canonical wnt3a and noncanonical wnt5a ligands specifically trigger completely unrelated endogenous coreceptors-lrp5/6 and ror1/2, respectively-through a common mechanism that involves their wnt-dependent coupling to the frizzled (fzd) coreceptor and recruitment of shared components, including dishevelled (dvl), axin, and glycogen synthase kinase 3 (gsk3).
- WNT5A up-regulates the activity of LRP6 by binding.
  Evidence (PMID 15578921; Homo sapiens): Wnt proteins bind to the frizzled receptors and lrp5/6 co-receptors, and through stabilizing the critical mediator betBeta-catenin, initiate a complex signaling cascade that plays an important role in regulating cell proliferation and differentiation.
- WNT5A up-regulates the activity of MYOD1 (indirect).
  Evidence (PMID 9753670; Homo sapiens, muscle, skeletal muscle): Wnt4, wnt5a and wnt6 exert an intermediate effect activating both myf5 and myod equivalently in paraxial mesoderm.
- WNT5A up-regulates the activity of MYF5 (indirect).
  Evidence (PMID 9753670; Mus musculus, muscle, skeletal muscle): Wnt4, wnt5a and wnt6 exert an intermediate effect activating both myf5 and myod equivalently in paraxial mesoderm.
- WNT5A up-regulates the activity of DVL1 (indirect).
  Evidence (PMID 21078818; Homo sapiens): Common mechanism that involves their wnt-dependent coupling to the frizzled (fzd) coreceptor and recruitment of shared components, including dishevelled (dvl), axin, and glycogen synthase kinase 3 (gsk3).
- WNT3A (Protein Wnt-3a) up-regulates the activity of LRP6 by binding.
  Evidence (PMID 21078818; Homo sapiens, HEK-293 cell): Ligands such as wnt1, wnt3a, and wnt8 couple the seventransmembrane domain receptor frizzled (fzd) and the single-membrane-spanning low-density receptor-related protein 5/6 (lrp5/6) to activate wnt?Beta-catenin signaling.All the frizzled genes studied have
  Evidence (PMID 16890161; Homo sapiens, HeLa-S3 cell): Here, we present evidence that lrp6 is internalized with caveolin and that the components of this endocytic pathway are required not only for wnt-3a-induced internalization of lrp6 but also for accumulation of beta-catenin.
  Evidence (PMID 15578921; Homo sapiens): Wnt proteins are a large family of secreted glycoproteins. Wnt proteins bind to the Frizzled receptors and LRP5/6 co-receptors, and through stabilizing the critical mediator betBeta-catenin, initiate a complex signaling cascade that plays an important role in regulating cell proliferation and differentiation.
- WNT3A up-regulates the activity of LRP5 by binding.
  Evidence (PMID 15578921; Homo sapiens): Wnt proteins bind to the frizzled receptors and lrp5/6 co-receptors, and through stabilizing the critical mediator betBeta-catenin, initiate a complex signaling cascade that plays an important role in regulating cell proliferation and differentiation.
  Evidence (PMID 21078818; Homo sapiens): Ligands such as wnt1, wnt3a, and wnt8 couple the seventransmembrane domain receptor frizzled (fzd) and the single-membrane-spanning low-density receptor-related protein 5/6 (lrp5/6) to activate wnt?Beta-catenin signaling.All the frizzled genes studied have
- WNT3A up-regulates the activity of Frizzled (protein family) by binding.
  Evidence (PMID 18697834): Wnt1, Wnt3a and Wnt5a all induced a statistically greater degree of proliferation than control cells
  Evidence (PMID 21078818; Homo sapiens): Ligands such as wnt1, wnt3a, and wnt8 couple the seventransmembrane domain receptor frizzled (fzd) and the single-membrane-spanning low-density receptor-related protein 5/6 (lrp5/6) to activate wnt Beta-catenin signaling.
- WNT3A up-regulates the activity of DVL1 (indirect).
  Evidence (PMID 18772438; Homo sapiens): Wnt3a stimulates the formation of phosphatidylinositol 4,5-bisphosphates [ptdins (4,5)p2] through frizzled and dishevelled, the latter of which directly interacted with and activated pip5ki.
- Wnt (protein family: WNT10B, WNT7A, WNT9A, WNT9B, WNT11, WNT1, WNT2, WNT5A, WNT3, WNT3A, WNT4, WNT7B, WNT2B, WNT8B, WNT10A, WNT8A, WNT5B, WNT16, WNT6) up-regulates the activity of Frizzled (protein family) by binding.
  Evidence (PMID 23290138; Homo sapiens): Wnt proteins bind to the frizzled receptors and lrp5/6 co-receptors, and through stabilizing the critical mediator betBeta-catenin, initiate a complex signaling cascade that plays an important role in regulating cell proliferation and differentiation.
- Wnt (protein family) up-regulates LRP5 by binding.
  Evidence (PMID 15578921; Homo sapiens; inferred from 70% family members): Wnt proteins bind to the frizzled receptors and lrp5/6 co-receptors, and through stabilizing the critical mediator betBeta-catenin, initiate a complex signaling cascade that plays an important role in regulating cell proliferation and differentiation.
- Wnt (protein family) up-regulates the activity of LRP6 by binding.
  Evidence (PMID 15578921; Homo sapiens): Wnt proteins bind to the frizzled receptors and lrp5/6 co-receptors, and through stabilizing the critical mediator betBeta-catenin, initiate a complex signaling cascade that plays an important role in regulating cell proliferation and differentiation.
- Wnt (protein family) stabilizes CTNNB1 (indirect).
  Evidence (PMID 17081971): The central player in the canonical Wnt cascade is β-catenin, a cytoplasmic protein whose stability is regulated by the destruction complex.
- DVL1 (Segment polarity protein dishevelled homolog DVL-1) down-regulates the activity of GSK3B/Axin/APC (complex) by binding.
  Evidence (PMID 20837657; Homo sapiens): In canonical wnt signaling, dsh phosphorylation inhibits the apcaxingsk3 complex, leading to beta-catenin stabilization.
  Evidence (PMID 10196136; Chlorocebus aethiops, COS cell): We have recently found that Dvl-1 directly binds to Axin and that the binding of Dvl-1 to Axin does not affect the interaction of GSK-3beta with Axin. It is possible that the binding of Dvl to Axin induces the structural change of the Axin complex; therefore GSK-3beta does not effectively phosphorylate Axin. This is the first demostration showing that Dvl inhibits the function of GSK-3beta directly.
- DVL1 up-regulates the activity of LRP6 by binding.
  Evidence (PMID 17569865; Homo sapiens): The scaffold protein dishevelled (dvl) is required for lrp6 phosphorylation and aggregation. We propose that wnts induce coclustering of receptors and dvl in lrp6-signalosomes, which in turn triggers lrp6 phosphorylation to promote axin recruitment and beta-catenin stabilization.
- DVL1 up-regulates the activity of CTNNB1 by binding.
  Evidence (PMID 15735151; Homo sapiens): Activated DVL binds and inhibits the phosphorylation of beta-catenin by GSK3B, blocking beta-catenin degradation so that beta catenin accumulates and translocates to the nucleus, where it interacts with the t cell specific factor (tcf)/lymphoid enhancer binding factor 1 (lef-1) transcription factor and induces the transcription of target genes such as c-jun, c-myc, and cyclin d1.
- DVL1 up-regulates the activity of RAC1 by binding.
  Evidence (PMID 19365405; Homo sapiens): B-catenin-independent wnt signaling can activate rho family gtpases through at least two mechanisms: (1) direct activation of rac1 by dvl;and (2) activation of rhoa via dvl-associated activator of morphogenesis-1 (daam1), possibly through the weak-similarity guaninenucleotide exchange factor (wgef)1.
- DVL1 up-regulates the activity of DAAM1 by binding.
  Evidence (PMID 19365405; Homo sapiens): B-catenin-independent wnt signaling can activate rho family gtpases through at least two mechanisms: (1) direct activation of rac1 by dvl;and (2) activation of rhoa via dvl-associated activator of morphogenesis-1 (daam1), possibly through the weak-similarity guaninenucleotide exchange factor (wgef)1.
- DVL1 up-regulates the activity of RAC1 (indirect).
  Evidence (PMID 23151663; Homo sapiens): In pcp , dvl binds to proteins such as pkc, atypical pkc (apkc), dvl associated activator of morphogenesis 1 (daam1), dvl-associating protein with a high frequency of leu residues (daple) and partitioning defective 6 (par6), which are important for the regulation of small gtpases such as rho and rac and, consequently, the cytoskeleton and cell polarity58.
- DVL1 up-regulates the activity of RHOA by binding.
  Evidence (PMID 27571105; Homo sapiens): Although there are other activators of PCP, Wnt5a can activate the PCP pathway by forming a complex with Fzd and Ror2 receptors, activating DVL, which in turn activates Rho-family small GTPases, including RhoA and Rac, and their downstream effectors, Rho-associated protein kinase (ROCK), the actin-binding protein, Filamin A and c-Jun N-terminal protein kinase (JNK)
- DVL1 up-regulates JUN by binding.
  Evidence (PMID 18347071; Homo sapiens, HEK-293 cell): In this study, we discovered two novel interactions between dvl and c-jun and between dvl and beta-catenin in the nucleus that mediate the formation of a dvlc-junbeta-catenintcf functional complex.
- LRP5 (Low-density lipoprotein receptor-related protein 5) up-regulates the activity of DVL1 by binding.
  Evidence (PMID 23209147; Homo sapiens): The Wnt–FZD–LRP5/6 trimeric complex recruits Dishevelled (DVL) and Axin through the intracellular domains of FZD and LRP5/6, resulting in inhibition of β-catenin phosphorylation and thus ensuing β-catenin stabilization.
- LRP5 destabilizes GSK3B/Axin/APC (complex) by relocalization.
  Evidence (PMID 11336703; Homo sapiens): Lrp-5, a close homolog of lrp-6 (hey et al., 1998), functions as a coreceptor for wnt proteins in mammalian cells and that it can transduce the canonical wnt signals, at least in part by binding and recruiting axin to membranes
- LRP6 (Low-density lipoprotein receptor-related protein 6) up-regulates the activity of DVL1 by binding.
  Evidence (PMID 23209147; Homo sapiens): The Wnt–FZD–LRP5/6 trimeric complex recruits Dishevelled (DVL) and Axin through the intracellular domains of FZD and LRP5/6, resulting in inhibition of β-catenin phosphorylation and thus ensuing β-catenin stabilization.
- LRP6 destabilizes GSK3B/Axin/APC (complex) by relocalization.
  Evidence (PMID 18632848; Homo sapiens, HEK-293 cell): The phosphorylation of lrp6 generates a docking site for axin and recruits it to the plasma membrane, where axin is inactivated and/or targeted for degradation by an unknown mechanism.
- LRP6 down-regulates the activity of GSK3B/Axin/APC (complex) by binding.
  Evidence (PMID 19107203; Homo sapiens; PPPSPxS motif in LRP6/5 must be phosphorylated.): These observations demonstrate that phosphorylated lrp6/5 both recruits and directly inhibits gsk3beta using two distinct portions of its cytoplasmic sequence binding of wnts to the coreceptors frizzled and lrp6/5 leads to phosphorylation of pppspxs motifs in the lrp6/5 intracellular region and the inhibition of gsk3beta bound to the scaffold protein axin.These Observations demonstrate that phosphorylated lrp6/5 both recruits and directly inhibits gsk3beta using two distinct portions of its cytoplasmic sequence.
- MYF5 (Myogenic factor 5) up-regulates Skeletal_muscle_differentiation (phenotype) (indirect).
  Evidence (PMID 8288123; Homo sapiens): The myogenic regulators myod, myogenin, myf5, and mrf4 share -80% amino acid identity within a basic helix-loop--helix (bhlh) motif that mediates dimerization and dna binding. / myogenic bhlh proteins form heterodimers with ubiquitous bhlh proteins, known as e proteins, and activate the transcription of muscle-specific genes by binding to the e-box consensus sequence (canntg) in muscle gene promoters and enhancers.
- MYOD1 (Myoblast determination protein 1) up-regulates Skeletal_muscle_differentiation (phenotype) (indirect).
  Evidence (PMID 8288123; Homo sapiens): The myogenic regulators myod, myogenin, myf5, and mrf4 share -80% amino acid identity within a basic helix-loop-helix (bHLH) motif that mediates dimerization and dna binding. [...] myogenic bHLH proteins form heterodimers with ubiquitous bHLH proteins, known as e proteins, and activate the transcription of muscle-specific genes by binding to the e-box consensus sequence (canntg) in muscle gene promoters and enhancers.
- PRKACA (cAMP-dependent protein kinase catalytic subunit alpha) up-regulates the activity of CTNNB1 by phosphorylation at Ser675 (QDYKKRLsVELTSSL), Ser552 (QDTQRRTsMGGTQQQ).
  Evidence (PMID 16199882; Homo sapiens, HEK-293 cell): Although pka did not affect the formation of a complex between glycogen synthase kinase 3beta (gsk-3beta), beta-catenin, and axin, phosphorylation of beta-catenin by pka inhibited ubiquitination of beta-catenin in intact cells and in vitro.
  Evidence (PMID 16476742; Homo sapiens, HEK-293 cell): In the present study, we have shown that (i) beta-catenin can be phosphorylated by protein kinase a (pka) in vitro and in intact cells at two novel sites, ser-552 and ser-675;(ii) phosphorylation by pka promotes the transcriptional activity (tcf/lef transactivation) of beta-catenin
- PRKACA up-regulates the activity of LRP6 by phosphorylation.
  Evidence (PMID 18981475; Rattus norvegicus, osteoblast): These results suggest that camppka activation is involved in activation of lrp6(...) our results demonstrate that lrp6 can be directly phosphorylated by pka catalytic subunit.
- PRKACA down-regulates the activity of RHOA by phosphorylation at Ser188 (ARRGKKKsGCLVL).
  Evidence (PMID 12654918; Mus musculus): PKA phosphorylates RhoA on Ser188. the addition of a negative charge to Ser188 is sufficient to diminish both RhoA activation and activity within the context of a cell.
- PRKACA up-regulates the activity of CREB1 by phosphorylation at Ser119 (EILSRRPsYRKILND).
  Evidence (PMID 8336722; Rattus norvegicus, PC-12 cell): The degree of CREB phosphorylation, assessed with antiserum specific for CREB phosphorylated at Ser-133, correlated with the amount of PKA liberated. The time course of phosphorylation closely paralleled the nuclear entry of the catalytic subun
  Evidence (PMID 15568017; Mus musculus, embryonic cell line): Using a combination of in vitro explant assays, mutant analysis and gene delivery into mouse embryos cultured ex vivo, we demonstrate that adenylyl cyclase signalling via PKA and its target transcription factor CREB are required for WNT-directed myogenic gene expression.
  Evidence (PMID 21902831; Homo sapiens, skeletal muscle): Phosphorylation of CREB by PKA allows it to initiate the transcription of genes that contain a CRE element, two of which are PAX3 and MYF5.
  Evidence (PMID 15568017; Mus musculus, myotome): We demonstrate that adenylyl cyclase signalling via PKA and its target transcription factor CREB are required for Wnt-directed myogenic gene expression.
- CTNNB1 (Catenin beta-1) up-regulates the activity of MYOD1 by binding.
  Evidence (PMID 18316399; Homo sapiens, muscle): We showed that beta-catenin interacts directly with myod, a basic helix-loop-helix transcription factor essential for muscle differentiation and enhances its binding to e box elements and transcriptional activity.
  Evidence (PMID 18316399): Together, these results suggest that B-Cat increases MyoD binding to E box elements
- CTNNB1 up-regulates the activity of LEF1 by binding.
  Evidence (PMID 21078818; Homo sapiens): Phosphorylated lrp5/6 leads to inhibition of the so-called beta-catenin destruction complex (which includes axin, gsk3, dvl, ck1, and the tumor suppressor adenomatous polyposis coli), resulting in the stabilization and translocation of beta-catenin in the nucleus, where it activates target genes through binding to tcf/lef transcription factors.
  Evidence (PMID 15735151; Homo sapiens, T-lymphocyte): Activated dvl binds and inhibits the phosphorylation of beta catenin by gsk3beta/alfa, blocking beta catenin degradation), so that beta catenin accumulates and translocates to the nucleus, where it interacts with the t cell specific factor (tcf)/lymphoid enhancer binding factor 1 (lef-1) transcription factor and induces the transcription of target genes such as c-jun, c-myc, and cyclin d1
  Evidence (PMID 23151663; Homo sapiens): Upon wnt activation, cytoplasmic beta-catenin is stabilized and enters the nucleus, where it associates with transcription factors, notably tcf (t cell factor) and lef (lymphoid enhancer-binding factor), to regulate the transcription of target genes. Thus beta-catenin regulates gene expression by direct interaction with transcription factors such as lef-1, providing a molecular mechanism for the transmission of signals, from cell-adhesion components or wnt protein to the nucleus.
- GSK3B/Axin/APC (complex: AXIN1, APC, GSK3B) down-regulates CTNNB1 by binding.
  Evidence (PMID 22083140; Homo sapiens): The role of apc is less clear, but it clearly binds to both b-catenin and axin, and could shuttle b-catenin from the plasma membrane and nucleus to the cytoplasmic axin complex.
  Evidence (PMID 9482734; Chlorocebus aethiops, COS-7 cell): Axin, a negative regulator of the Wnt signaling pathway, forms a complex with GSK-3beta and beta-catenin and promotes GSK-3beta-dependent phosphorylation of beta-catenin
- GSK3B/Axin/APC (complex) down-regulates the activity of CTNNB1 by phosphorylation at Thr41 (GIHSGATtTAPSLSG), Ser37 (YLDSGIHsGATTTAP), Ser33 (QQQSYLDsGIHSGAT).
  Evidence (PMID 23151663; Homo sapiens): Beta-catenin phosphorylation in vivo is sequentially carried out by two distinct kinases, ckialfa and gsk-3. Ckialfa phosphorylation of s45 proceeds and is required for subsequent gsk-3 phosphorylation of t41, s37, and s33 one key substrate of gsk3 is the transcriptional co-activator beta catenin, whichis inactivated by gsk3 mediated phosphorylation and targeted for proteasomal degradation in unstimulated cells.
  Evidence (PMID 16293724; Homo sapiens, colonic cancer cell): Because phosphorylation of β-catenin by GSK-3β leads to its rapid ubiquitination and subsequent degradation in the proteosome, inactivation of GSK-3β is often a prerequisite for stimulating the accumulation, nuclear translocation, and functional activity of β-catenin
  Evidence (PMID 19303846; Homo sapiens, neuron, brain): GSK3β regulates β-catenin stability by phosphorylating serine and threonine residues (Ser33/37 and Thr41) important for targeting β-catenin for ubiquitin-dependent proteasomal degradation
  Evidence (PMID 11955436; Homo sapiens): Wnt regulation of beta-catenin degradation is essential for development and carcinogenesis. beta-catenin degradation is initiated upon amino-terminal serine/threonine phosphorylation, which is believed to be performed by glycogen synthase kinase-3 (GSK-3) in complex with tumor suppressor proteins Axin and adnomatous polyposis coli (APC).
  Evidence (PMID 11955436; in vitro): β-catenin degradation is initiated upon amino-terminal serine/threonine phosphorylation, which is believed to be performed by glycogen synthase kinase-3 (GSK-3) in complex with tumor suppressor proteins Axin and adnomatous polyposis coli (APC)
  Evidence (PMID 16293724; Homo sapiens, colonic cancer cell): This leads to the inactivation and release of glycogen synthase kinase 3beta from its complex with axin, thereby relieving the inhibitory phosphorylation of beta-catenin and activating its signaling pathway.
- GSK3B/Axin/APC (complex) up-regulates the activity of LRP6 by phosphorylation at Ser1490 (AILNPPPsPATERSH).
  Evidence (PMID 16341017; Mus musculus, MEF cell): Glycogen synthase kinase 3 (gsk3), which is known for its inhibitory role in wnt through the promotion of beta-catenin phosphorylation and degradation, mediates the phosphorylation and activation of lrp6. We show that wnt induces sequential phosphorylation of lrp6 by gsk3 and casein kinase 1, and this dual phosphorylation promotes the engagement of lrp6 with the scaffolding protein axin.
- Frizzled (protein family: FZD9, FZD6, FZD7, FZD5, FZD2, FZD8, FZD3, FZD4, FZD10, FZD1) up-regulates DVL1 by binding.
  Evidence (PMID 19279717): Wnt signaling is transduced through Fz independent of LRP5/6 leading to the activation of Dsh.
  Evidence (PMID 19279717): After binding of Wnt to the receptor complex, the signal is transduced to cytoplasmic phosphoprotein Dishevelled (Dsh/Dvl), and studies have uncovered that Dsh can directly interact with Fz
- Frizzled (protein family) up-regulates the activity of CTNNB1 (indirect).
  Evidence (PMID 18697834): […] we suggest that Wnt1, Wnt3a and Wnt5a result in the accumulation of Act-β-Cat
- Frizzled (protein family) up-regulates CTNNB1 (indirect).
  Evidence (PMID 23209147; skeletal muscle): The Wnt–FZD–LRP5/6 trimeric complex recruits Dishevelled (DVL) and Axin through the intracellular domains of FZD and LRP5/6, resulting in inhibition of β-catenin phosphorylation and thus ensuing β-catenin stabilization.
- Frizzled (protein family) up-regulates the activity of DVL1 by binding.
  Evidence (PMID 22944199; Homo sapiens): When canonical wnts bind to their respective fzd receptors, heterotrimeric g-proteins and dsh get activated and lead to the recruitment of axin to the fzd co-receptor lrp.
- Frizzled (protein family) up-regulates the activity of GNAS by binding.
  Evidence (PMID 22944199; Homo sapiens, muscle, skeletal muscle): Wnt7a binding to fzd7 activates pi3k through a g protein alpha s- dependent mechanism.
- JUN (Transcription factor Jun) up-regulates Brown_adipogenesis (phenotype) (indirect).
  Evidence (PMID 22944199; Homo sapiens, muscle, skeletal muscle): Other g protein-mediated pathways are the planar cell polarity (pcp) pathway (shown in blue) leading to the activation of rac/rho, c-jun n-terminal kinase (jnk), and/or rho-associated kinase (rock). Jnk can induce jun, which, together with fos, forms the ap-1 early response transcription factor. Both pcp pathways have been implicated in cytoskeletal rearrangements
- CREB1 (Cyclic AMP-responsive element-binding protein 1) increases the expression of CTNNB1 by transcriptional regulation (indirect).
  Evidence (PMID 10775268; Xenopus laevis): Here we demonstrate that the closely related acetyltransferases p300 and cbp potentiate beta-catenin-mediated activation of the siamois promoter
- CREB1 increases the expression of MYOD1 by transcriptional regulation (indirect).
  Evidence (PMID 21902831; Homo sapiens, skeletal muscle): Chen et al. showed that phosphorylated creb is present at high levels in cells of the dermomyotome that express pax3, myod and myf5 and that this phosphorylation is critical for the induction of these genes.
- CREB1 increases the expression of MYF5 by transcriptional regulation (indirect).
  Evidence (PMID 21902831; Homo sapiens, skeletal muscle): Chen et al. showed that phosphorylated creb is present at high levels in cells of the dermomyotome that express pax3, myod and myf5 and that this phosphorylation is critical for the induction of these genes.
- CREB1 increases the expression of PAX3 by transcriptional regulation (indirect).
  Evidence (PMID 21902831; Homo sapiens, skeletal muscle): Chen et al. showed that phosphorylated creb is present at high levels in cells of the dermomyotome that express pax3, myod and myf5 and that this phosphorylation is critical for the induction of these genes.
- RHOA (Transforming protein RhoA) up-regulates the activity of MAPK8 by binding.
  Evidence (PMID 8824197; Homo sapiens): We found that in the human kidney epithelial cell line, 293T, Cdc42 and all Rho proteins, RhoA, RhoB, and RhoC, but not Rac or Ras can induce activation of JNK.
- RHOA up-regulates the activity of ROCK1 by binding.
  Evidence (PMID 23151663; Homo sapiens): Planar cell polarity (pcp) signalling triggers activation of the small gtpases rhoa and rac1, which in turn activate rho kinase (rock) and jun-n-terminal kinase (jnk), respectively, leading to actin polymerization and microtubule stabilization.
  Evidence (PMID 25010901; Homo sapiens): Rho-associated coiled-coil containing kinases (ROCK) were originally identified as effectors of the RhoA small GTPase
- RAC1 (Ras-related C3 botulinum toxin substrate 1) up-regulates MAPK8 by binding.
  Evidence (PMID 17251915; Homo sapiens): The mechanism by which pak1 induced cancer growth might involve activation of jnk in the non-canonical wnt pathway, frizzled uses galfaq or galfai and gbetagamma dimers to activate phospholipase c (plc), resulting in protein kinase c (pkc) activation and calcium mobilization that regulates the transcription factor nfat, and frizzled also signals through the small gtpases rho and rac to c-jun n-terminal kinase (jnk), which activates the ap1 transcription factor.
- RAC1 up-regulates the activity of MAPK8 by binding.
  Evidence (PMID 22252525; Homo sapiens): The mechanism by which pak1 induced cancer growth might involve activation of jnk in the non-canonical wnt pathway, frizzled uses galfaq or galfai and gbetagamma dimers to activate phospholipase c (plc), resulting in protein kinase c (pkc) activation and calcium mobilization that regulates the transcription factor nfat, and frizzled also signals through the small gtpases rho and rac to c-jun n-terminal kinase (jnk), which activates the ap1 transcription factor.
- RAC1 up-regulates the activity of MAPK8 (indirect).
  Evidence (PMID 23151663; Homo sapiens): Planar cell polarity (pcp) signalling triggers activation of the small gtpases rhoa and rac1, which in turn activate rho kinase (rock) and jun-n-terminal kinase (jnk), respectively, leading to actin polymerization and microtubule stabilization.
- RAC1 up-regulates the activity of ROCK1 by binding.
  Evidence (PMID 27571105; Homo sapiens): Although there are other activators of PCP, Wnt5a can activate the PCP pathway by forming a complex with Fzd and Ror2 receptors, activating DVL, which in turn activates Rho-family small GTPases, including RhoA and Rac, and their downstream effectors, Rho-associated protein kinase (ROCK), the actin-binding protein, Filamin A and c-Jun N-terminal protein kinase (JNK)
- GNAS (Guanine nucleotide-binding protein G(s) subunit alpha isoforms short) up-regulates GSK3B/Axin/APC (complex) by binding.
  Evidence (PMID 16293724; Homo sapiens, colonic cancer cell): We show that pge2 stimulates colon cancer cell growth through its heterotrimeric guanine nucleotide-binding protein (g protein) coupled receptor, ep2, by a signaling route that involves the activation of phosphoinositide 3-kinase and the protein kinase akt by free g protein bg subunits and the direct association of the g protein as subunit with the regulator of g protein signaling (rgs) domain of axin.
- GNAS up-regulates the quantity of 3',5'-cyclic AMP (small molecule) (indirect).
  Evidence (PMID 12145344; Homo sapiens): HETEROTRIMERIC G PROTEINS are essential for cell signaling throughout the body. The stimulatory G protein, Gs, couples activation of a host of different transmembrane receptors to adenylyl cyclase stimulation, leading to intracellular generation of cAMP
- GNAS up-regulates the activity of ADCY1 by binding.
  Evidence (PMID 17652154; Homo sapiens): Because adenylyl cyclases are directly activated by G(s)alpha and the carboxyl termini of the various Galpha proteins determine their receptor coupling specificity, we proposed a set of chimeric G(s)alpha where the COOH-terminal five amino acids are replaced by those of other Galpha proteins and used these to dissect the potential Galpha linked to a given GPCR
- LEF1 (Lymphoid enhancer-binding factor 1) increases the expression of MYF5 by transcriptional regulation (indirect).
  Evidence (PMID 16936075; Homo sapiens, muscle; The other members of the Lef1 HMGB1 protein super-family, Tcf1 and Tcf3, were also expressed in the PSM and the newly formed somites, although at a lower level than was Lef1.): Furthermore, we show that direct activation is mediated by binding of the tcf-lef/ - catenin complex to the myf5 epaxial enhancer and to a newly identified element upstream of this enhancer.
- LEF1 increases the expression of PITX2 by transcriptional regulation (indirect).
  Evidence (PMID 19850024; Homo sapiens, muscle): These results suggest that wnt/lef1 signaling regulates epaxial myogenesis via pitx2 but that this link is uncoupled in other regions of the body, emphasizing the unique molecular networks that control the development of various muscles in vertebrates. The pitx2 promoter contains tcf/lef binding sites and expression can be induced by licl, which activates the canonical wnt signaling pathway
- DAAM1 (Disheveled-associated activator of morphogenesis 1) up-regulates the activity of RAC1 (indirect).
  Evidence (PMID 23151663; Homo sapiens): In pcp, dvl binds to proteins such as pkc, atypical pkc (apkc), dvl?associated Activator of morphogenesis 1 (daam1), dvl-associating protein with a high frequency of leu residues (daple) and partitioning defective 6 (par6), which are important for the regulation of small gtpases such as rho and rac and, consequently, the cytoskeleton and cell polarity58.
- DAAM1 up-regulates the activity of RHOA by binding.
  Evidence (PMID 19365405; Homo sapiens): B-catenin-independent wnt signaling can activate rho family gtpases through at least two mechanisms: (1) direct activation of rac1 by dvl;and (2) activation of rhoa via dvl-associated activator of morphogenesis-1 (daam1), possibly through the weak-similarity guaninenucleotide exchange factor (wgef)1.
- 3',5'-cyclic AMP (small molecule) up-regulates PRKACA by chemical activation.
  Evidence (PMID 22863277; Homo sapiens, HEK-293 cell): The cAMP signaling cascade can activate protein kinase a (PKA)
  Evidence (PMID 16293724; Homo sapiens): Pge2 receptors are coupled to the G protein Gs, which causes accumulation of cyclic adenosine monophosphate (cAMP) and activates protein kinase a (PKA), we confirmed that PGE2 treatment or transfection of cells with the active catalytic subunit of PKA also stimulated the activity of a cAMP-responsive-element driven reporter gene (CRE-luc).
- PAX3 (Paired box protein Pax-3) increases the expression of MYOD1 by transcriptional regulation (indirect).
  Evidence (PMID 18854138; Homo sapiens, myoblast): Our cell-based assays and in vitro studies reveal a tight codependent partnership between foxo3 and pax3/7 to coordinately recruit rna polymerase ii and form a preinitiation complex (pic) to activate myod transcription in myoblasts.
- PAX3 increases the expression of MYF5 by transcriptional regulation (indirect).
  Evidence (PMID 23384562; Homo sapiens, muscle): Direct molecular regulation of the myogenic determination gene myf5 by pax3, with modulation by six1/4 factors, is exemplified by the -111 kb-myf5 enhancer.
- PAX3 up-regulates the activity of LEF1 by binding.
  Evidence (PMID 20006729; Homo sapiens): Pax3 binds to lef1 pax3 activity may directly effect the expression of factors regulated by signal transduction pathways dependent on lef1.
- PAX3 increases the expression of PITX2 by transcriptional regulation (indirect).
  Evidence (PMID 21143873; Homo sapiens): Pitx genes, such as pitx2, which is positively regulated by pax3, have been implicated in myogenesis.
- MAPK8 (Mitogen-activated protein kinase 8) up-regulates LRP6 by phosphorylation.
  Evidence (PMID 20974802; Homo sapiens, HEK-293 cell): We show that several proline-directed mitogen-activated protein kinases (mapks), such as p38, erk1/2, and jnk1 are sufficient and required for the phosphorylation of ppps/tp motifs of lrp6. External stimuli, which control the activity of mapks, such as phorbol esters and fibroblast growth factor 2 (fgf2) control the choice of the lrp6-ppps/tp kinase and regulate the amplitude of lrp6 phosphorylation and wnt/beta-catenin-dependent transcription.
- MAPK8 up-regulates the activity of JUN by phosphorylation at Ser73 (VGLLKLAsPELERLI), Ser63 (KNSDLLTsPDVGLLK).
  Evidence (PMID 8137421; Chlorocebus aethiops, COS-7 cell): JNK1 binds to the c-Jun transactivation domain and phosphorylates it on Ser-63 and Ser-73. The effect on AP-1 transcriptional activity results, in part, from enhanced phosphorylation of the c-Jun NH2-terminal activation domain.
  Evidence (PMID 8137421; Chlorocebus aethiops, COS cell): The jnk-mediated phosphorylation of both ser63 and ser73 within the transactivation domain of c-jun potentiates its transcriptional activity.
- ADCY1 (Adenylate cyclase type 1) up-regulates the activity of PRKACA (indirect).
  Evidence (PMID 27065076; Homo sapiens): Adenylate cyclases (AC) produce cAMP from adenosin-tri-phosphate (ATP). High levels of cytosolic cAMP lead to activation of protein kinase A (PKA)
- ADCY1 up-regulates 3',5'-cyclic AMP (small molecule) by chemical modification.
  Evidence (PMID 17251915; Homo sapiens): Typically Gas stimulates adenylyl cyclase and increases levels of cyclic amp (camp), whereas galfai inhibits adenylyl cyclase and lowers camp levels, and members of the galfaq family bind to and activate phospholipase c (plc), which cleaves phosphatidylinositol bisphosphate (pip2) into diacylglycerol and inositol triphosphate (ip3). The gbeta subunits and ggamma subunits function as a dimer to activate many molecules, including phospholipases, ion channels and lipid kinases.
  Evidence (PMID 22863277; Homo sapiens): To further explore the role of camp signaling in the hippo pathway, we treated cells with forskolin, an activator of adenylyl cyclase that results in cAMP production.
- ADCY1 up-regulates the quantity of 3',5'-cyclic AMP (small molecule) by chemical modification.
  Evidence (PMID 15385642; Homo sapiens): Adenylyl cyclases (AC), a family of enzymes that catalyze the synthesis of cyclic AMP, are critical regulators of cellular functions.
- ROCK1 (Rho-associated protein kinase 1) up-regulates the activity of MAPK8 by phosphorylation.
  Evidence (PMID 15068801; Homo sapiens): Instead, we found that rock activates jnk, which then phosphorylates c-jun and atf2 when bound to the c-jun promoter.
- ROCK1 up-regulates Brown_adipogenesis (phenotype) (indirect).
  Evidence (PMID 22944199; Homo sapiens, muscle, skeletal muscle): Other g protein-mediated pathways are the planar cell polarity (pcp) pathway (shown in blue) leading to the activation of rac/rho, c-jun n-terminal kinase (jnk), and/or rho-associated kinase (rock). Jnk can induce jun, which, together with fos, forms the ap-1 early response transcription factor. Both pcp pathways have been implicated in cytoskeletal rearrangements
- PITX2 (Pituitary homeobox 2) increases the expression of MYOD1 by transcriptional regulation (indirect).
  Evidence (PMID 20978076; Homo sapiens, muscle): We show that pitx2 is crucial for the onset of myod gene expression in limb muscle progenitors and that it acts on the myod core enhancer.

Genes: ADCY1, APC, AXIN1, CREB1, CTNNB1, DAAM1, DVL1, FZD1, FZD10, FZD2, FZD3, FZD4, FZD5, FZD6, FZD7, FZD8, FZD9, GNAS, GSK3B, JUN, LEF1, LRP5, LRP6, MAPK8, MYF5, MYOD1, PAX3, PITX2, PRKACA, RAC1, RHOA, ROCK1, WNT1, WNT10A, WNT10B, WNT11, WNT16, WNT2, WNT2B, WNT3, WNT3A, WNT4, WNT5A, WNT5B, WNT6, WNT7A, WNT7B, WNT8A, WNT8B, WNT9A, WNT9B

Pathway: WNT Signaling and Myogenesis
SIGNOR pathway: SIGNOR-WNT_MyogenesisView